CILP (Homo sapiens): relations recorded in Comparative Toxicogenomics Database
Pathway Commons computed the links between genes from records about chemicals. Many just mean that two genes share a chemical or a treatment in the cited papers.

CILP has its expression controlled by INS [PMID 28628672]; PPARA [PMID 19710929].
CILP is affected by 17beta-estradiol [PMID 19484750, 20660070, 23019147]; 3-isobutyl-1-methyl-7H-xanthine [PMID 28628672]; Copper [PMID 24690739]; Resveratrol [PMID 23557933]; S-(1,2-dichlorovinyl)-L-cysteine [PMID 35811015]; aflatoxin B1 [PMID 27153756]; bisphenol A [PMID 23019147, 28628672, 30951980, 32156529]; calcitriol [PMID 26485663]; dexamethasone [PMID 25047013, 28628672]; diethylstilbestrol [PMID 19371625]; disulfiram [PMID 24690739]; doxorubicin [PMID 29803840]; genistein [PMID 19371625, 23019147]; indometacin [PMID 28628672]; medroxyprogesterone acetate [PMID 20843944]; methylmercury chloride [PMID 28001369]; nickel atom [PMID 24768652, 25583101]; paracetamol [PMID 26690555]; perfluorooctane-1-sulfonic acid [PMID 25812627]; perfluorooctanoic acid [PMID 25812627]; pirinixic acid [PMID 19710929]; progesterone [PMID 20660070]; valproic acid [PMID 29154799].